Causal activity model. Organism: Saccharomyces cerevisiae S288C.

1. activity of CPX-1885 [PMID 21576257]
   is causally upstream of or within regulation of transcription elongation by RNA polymerase II [PMID 21576257]

Gene products: CPX-1885

Model: enabled by CPX-1885 Scer